Regulon: HutC regulon
Organism: Vibrio splendidus LGP32
Source: RegPrecise 3
Regulator type: Transcription factor
Regulation mode: repressor
Size: 6 genes in 2 operons
Method: comparative genomics reconstruction; positions are relative to the first gene's start codon
Biological process: Histidine utilization
Effector: cis-Urocanic acid
Regulator family: GntR/Others
Regulator locus tag: VS_1220
Regulog: HutC - Vibrionales

Regulated operons:
Operon hutI-hutG2-hutU-hutH-hutH2
  Site: TTATTTGTATATACATTTAA at -38 (score 6)
  hutI (VS_1219): Imidazolonepropionase (EC 3.5.2.7)
  hutG2 (VS_1218): Formiminoglutamase (EC 3.5.3.8)
  hutU (VS_1217): Urocanate hydratase (EC 4.2.1.49)
  hutH (VS_1216): Histidine ammonia-lyase (EC 4.3.1.3)
  hutH2 (VS_1215): Histidine ammonia-lyase ( EC:4.3.1.3 )
Operon hutC
  Site: CTATTTGTATAGTCAAATAA at -29 (score 4.9)
  hutC (VS_1220): Histidine utilization repressor, GntR family
